Mgat1: innate immunity interactions
Curated in InnateDB. Organism: Mus musculus.

- Mgat1 interacts with Irf8 (physical association; Mgat1 dna). chromatin immunoprecipitation array, macrophage, ascites, PMID 21731497